MNXR198809: riboflavin kinase

Reaction: FMN (MNXM1364148) + H(+) (MNXM1) + ADP (MNXM40333) = riboflavin (MNXM270) + ATP (MNXM3)
Mass and charge balanced.
Compounds:
- FMN (MNXM1364148; chebi:58210), C17H18N4O9P, charge -3, SMILES CC1=C(C)C=C2C(=C1)N=C1C(=O)[N-]C(=O)N=C1N2C[C@H](O)[C@H](O)[C@H](O)COP(=O)([O-])[O-]
- H(+) (MNXM1; mnx:PROTON), H, charge 1, SMILES [H+]
- ADP (MNXM40333; chebi:456216), C10H12N5O10P2, charge -3, SMILES NC1=NC=NC2=C1N=CN2[C@@H]1O[C@H](COP(=O)([O-])OP(=O)([O-])[O-])[C@@H](O)[C@H]1O
- riboflavin (MNXM270; chebi:57986), C17H19N4O6, charge -1, SMILES CC1=C(C)C=C2C(=C1)N=C1C(=O)[N-]C(=O)N=C1N2C[C@H](O)[C@H](O)[C@H](O)CO
- ATP (MNXM3; chebi:30616), C10H12N5O13P3, charge -4, SMILES NC1=NC=NC2=C1N=CN2[C@@H]1O[C@H](COP(=O)([O-])OP(=O)([O-])OP(=O)([O-])[O-])[C@@H](O)[C@H]1O
EC numbers: 2.7.1.26 (riboflavin kinase)

The same reaction in each source database:
- MetaCyc RIBOFLAVINKIN-RXN: ATP + riboflavin => FMN + ADP + H+
- Rhea 14357: riboflavin + ATP = FMN + ADP + H(+)
